MBD2 (methyl-CpG binding domain protein 2)
Homo sapiens, CollecTRI

Content: signed transcription factor to target gene interactions collected from curated and text-mined resources

Repressed targets (6):
- SERPINB5 (serpin family B member 5): GOA; PMID 23770133
- GSTP1 (glutathione S-transferase pi 1): ExTRI, TRRUST; PMID 11406558, 11960994, 12543808, 19856314
- CHD4 (chromodomain helicase DNA binding protein 4): ExTRI, SIGNOR, TRRUST; PMID 23071088
- NANOG (Nanog homeobox): TRRUST; PMID 23255147
- ALOX5 (arachidonate 5-lipoxygenase): SIGNOR, TRRUST; PMID 19781662
- POU5F1 (POU class 5 homeobox 1): ExTRI, NTNU curated, TRRUST; PMID 17030610, 21608077, 22867868

Targets with no sign in the literature, counted as activated by default (87):
- ACOT13 (acyl-CoA thioesterase 13): ExTRI; PMID 23714058
- ADGRB1 (adhesion G protein-coupled receptor B1): ExTRI, TRRUST; PMID 21724586
- ALOX15 (arachidonate 15-lipoxygenase): ExTRI; PMID 18799463
- APP (amyloid beta precursor protein): ExTRI; PMID 21458529
- AURKB (aurora kinase B): ExTRI; PMID 18708766
- BCL2 (BCL2 apoptosis regulator): ExTRI; PMID 21076048
- BCOR (BCL6 corepressor): ExTRI; PMID 23074094
- BMI1 (BMI1 proto-oncogene, polycomb ring finger): ExTRI; PMID 24743274
- BRCA1 (BRCA1 DNA repair associated): ExTRI; PMID 16052033, 23011797
- CD24 (CD24 molecule): ExTRI; PMID 23922798
- CD4 (CD4 molecule): ExTRI; PMID 21550117
- CD70 (CD70 molecule): ExTRI; PMID 21550117
- CD74 (CD74 molecule): ExTRI; PMID 14530963
- CDH1 (cadherin 1): ExTRI; PMID 23054398
- CDKN1A (cyclin dependent kinase inhibitor 1A): ExTRI; PMID 19738071, 22241836, 22371483
- CDKN1B (cyclin dependent kinase inhibitor 1B): ExTRI; PMID 23559091
- CDKN2A (cyclin dependent kinase inhibitor 2A): ExTRI; PMID 18931530, 19462008
- CDKN2B (cyclin dependent kinase inhibitor 2B): ExTRI; PMID 23559091
- CEBPA (CCAAT enhancer binding protein alpha): ExTRI, NTNU curated; PMID 16537832
- CP (ceruloplasmin): ExTRI; PMID 12543808
- DAPK1 (death associated protein kinase 1): TRRUST; PMID 21693597
- DMPK (DM1 protein kinase): ExTRI; PMID 2185140
- DPEP1 (dipeptidase 1): ExTRI; PMID 12543808
- EP300 (EP300 lysine acetyltransferase): ExTRI; PMID 18799463
- EP400 (E1A binding protein p400): ExTRI; PMID 20133580
- EREG (epiregulin): ExTRI; PMID 23074094
- FAAH (fatty acid amide hydrolase): ExTRI; PMID 22802127
- FGFR1 (fibroblast growth factor receptor 1): ExTRI; PMID 20644511, 20650264, 20714105, 20851996, 22152480, 22371483, 23711388, 23970103, 25254151
- FOXP3 (forkhead box P3): IntAct; PMID 23979593
- GPN1 (GPN-loop GTPase 1): ExTRI; PMID 12588985
- HBG1 (hemoglobin subunit gamma 1): ExTRI; PMID 16608912
- HOXA1 (homeobox A1): ExTRI; PMID 22020899
- HPGDS (hematopoietic prostaglandin D synthase): ExTRI; PMID 11960994
- HPSE (heparanase): ExTRI; PMID 14530963
- hsa-miR-31-5p: ExTRI; PMID 24582497
- HTT (huntingtin): ExTRI; PMID 23872847
- IFNB1 (interferon beta 1): ExTRI; PMID 24656046
- ITGA2B (integrin subunit alpha 2b): ExTRI; PMID 22952660
- ITK (IL2 inducible T cell kinase): ExTRI; PMID 23054398
- JMJD1C (jumonji domain containing 1C): ExTRI; PMID 17549425
- KDM1A (lysine demethylase 1A): ExTRI; PMID 19738071, 21452283, 23000163, 23928305, 24163373
- KDM2B (lysine demethylase 2B): ExTRI; PMID 22825849
- KDM3A (lysine demethylase 3A): ExTRI; PMID 22020899
- KDM5C (lysine demethylase 5C): ExTRI; PMID 23872847
- KDM6B (lysine demethylase 6B): ExTRI; PMID 20506217, 23152497, 24106268, 24158144
- KDM8 (lysine demethylase 8 (putative)): ExTRI; PMID 22402282, 23714058
- KLK10 (kallikrein related peptidase 10): TRRUST; PMID 21693597
- KRT16 (keratin 16): ExTRI; PMID 22152480
- KRT27 (keratin 27): ExTRI; PMID 20714105, 23711388, 25254151
- LECT2 (leukocyte cell derived chemotaxin 2): ExTRI; PMID 18644872
- MAGEA12 (MAGE family member A12): ExTRI; PMID 17634428
- MBD2 (methyl-CpG binding domain protein 2): ExTRI; PMID 15769948, 22048253, 22876037, 24204564
- MBD3 (methyl-CpG binding domain protein 3): ExTRI; PMID 11274056
- MBD3L2 (methyl-CpG binding domain protein 3 like 2): ExTRI; PMID 15701600
- ME3 (malic enzyme 3): ExTRI; PMID 20644511, 20714105, 23970103
- MECP2 (methyl-CpG binding protein 2): ExTRI; PMID 11865062, 20886097
- MIR17HG (miR-17-92a-1 cluster host gene): ExTRI; PMID 21897363
- MIR212 (microRNA 212): ExTRI; PMID 23922798
- MIR496 (microRNA 496): ExTRI; PMID 24204564
- MPL (MPL proto-oncogene, thrombopoietin receptor): ExTRI; PMID 22952660
- MSH2 (mutS homolog 2): TRRUST; PMID 15526354
- MYOG (myogenin): ExTRI, TRRUST; PMID 19661918, 19949307
- NES (nestin): ExTRI; PMID 18716661
- NFATC2 (nuclear factor of activated T cells 2): ExTRI; PMID 21452283
- NOG (noggin): ExTRI; PMID 20667911
- NOS3 (nitric oxide synthase 3): ExTRI; PMID 21670230
- OPRD1 (opioid receptor delta 1): ExTRI, NTNU curated; PMID 12890683, 15769948
- PCNA (proliferating cell nuclear antigen): ExTRI; PMID 12101420
- PER2 (period circadian regulator 2): ExTRI; PMID 21960634
- PHF21A (PHD finger protein 21A): ExTRI; PMID 22770980
- PHF8 (PHD finger protein 8): ExTRI; PMID 20531378
- PLAU (plasminogen activator, urokinase): ExTRI; PMID 12198113
- PRM1 (protamine 1): ExTRI; PMID 17943087
- PTPN6 (protein tyrosine phosphatase non-receptor type 6): ExTRI; PMID 17133344
- RB1 (RB transcriptional corepressor 1): ExTRI; PMID 15541338
- RBL2 (RB transcriptional corepressor like 2): ExTRI; PMID 20650264
- RELA (RELA proto-oncogene, NF-kB subunit): ExTRI; PMID 19208907
- S100A7 (S100 calcium binding protein A7): ExTRI; PMID 23000163
- SETD7 (SET domain containing 7, histone lysine methyltransferase): ExTRI; PMID 19208907
- SF1 (splicing factor 1): ExTRI; PMID 17519303
- SFN (stratifin): ExTRI; PMID 16786000
- SLC25A5 (solute carrier family 25 member 5): ExTRI; PMID 21458529
- SMO (smoothened, frizzled class receptor): ExTRI; PMID 23714058
- SUV39H1 (SUV39H1 histone lysine methyltransferase): ExTRI; PMID 19208907
- TERT (telomerase reverse transcriptase): ExTRI; PMID 18197256, 18952593, 19762557
- TNP1 (transition protein 1): ExTRI; PMID 17943087
- VAMP7 (vesicle associated membrane protein 7): ExTRI; PMID 17133344
